Automatic matches of the figure's words to Homo sapiens gene names (unchecked): CRKL, MINK1, FOS, SMAD2, SMAD3, JUND, ATF2, ELK1
Automatic matches of the figure's words to Mus musculus gene names (unchecked): Crkl, Mink1, ap, Apk, Fos, Smad2, Smad3, Jund, Atf2, Elk1

Caption: Overview of the regulatory system of the C-JUN N-terminal kinase (JNK) signaling cascade. Various kinds of stimuli, including cytokines, growth factors, and environmental stresses, activate tiers of protein kinases, which phosphorylate JNK isoforms; they, in turn, transduce the signals to transcription factors. The cell fate decisions after activation of the JNK signaling pathway depend on the source of stimulation and type of cells.
Paper: JNK Signaling in Stem Cell Self-Renewal and Differentiation. Takashi Semba, et al. Int J Mol Sci. 2020 Apr;21(7):2613. PMC7177258, F1
Pathway figure: Regulatory system of the C-JUN N-terminal kinase (JNK) signaling cascade
